Type: antibody, approved drug

Targets:
- programmed cell death 1 (CD279) [PDCD1] (antibody, binding; pKd 8.7; human; PMID 28317872)
- programmed cell death 1 (CD279) [PDCD1] (antibody, binding; pEC50 7.7; human; PMID 28317872)
- programmed cell death 1 (CD279) (antibody, binding; pKi 8.9; monkey; PMID 28317872)

Ligand: toripalimab